EPHA forward signaling

Organism: Homo sapiens
Source: NCI-Nature Pathway Interaction Database epha_fwdpathway

Outcomes:
- actin filament depolymerization: positive regulators: Ephrin A2/EPHA3-4-5-6-7
- axon guidance: positive regulators: Ephrin A5/EPHA3-4-5-6-7/Src Family Kinases {active}
- axon guidance: positive regulators: ROCK (ROCK1) {active}
- axon guidance: positive regulators: Ephrin A1/EPHA4/VAV2-VAV3 {active}
- axon guidance: positive regulators: CDK5 {O4'-phospho-L-tyrosine at 15}
- regulation of stress fiber assembly: positive regulators: RhoA/GTP {active}
- cell-cell adhesion: negative regulators: RhoA/GTP {active}
- proteasomal ubiquitin-dependent protein catabolic process: positive regulators: Cbl {O4'-phospho-L-tyrosine}
- neuron projection morphogenesis: positive regulators: PLCgamma1 (PLCG1) {active, O4'-phospho-L-tyrosine at 783}
- beta-integrin mediated adhesion: positive regulators: PI3K Class IB family {active}
- cell migration: positive regulators: PI3K Class IB family {active}

Steps (the source gives no order; links and order are inferred where one step's product is used by another):

Step 1: Complex assembly
EPHA3 + Ephrin A5 (EFNA5) => Ephrin A5/EPHA3
Takes place in: integral to membrane
Positive regulators: the process cell-cell signaling
Where:
  Ephrin A5/EPHA3 = complex of Ephrin A5 (EFNA5), EPHA3
Evidence (PubMed): 14660665
Leads to: step 2

Step 2: Complex assembly
2 Ephrin A5/EPHA3 => Ephrin A5/EPHA3 {active}
Takes place in: integral to membrane
Where:
  Ephrin A5/EPHA3 {active} = complex of 2 EPHA3 {O4'-phospho-L-tyrosine at 596, O4'-phospho-L-tyrosine at 602, O4'-phospho-L-tyrosine at 779}, 2 Ephrin A5 (EFNA5)
Evidence (PubMed): 14660665
Leads to: step 3

Step 3: Complex assembly
Ephrin A5/EPHA3 {active} [integral to membrane] + Crk => Ephrin A5/EPHA3/Crk {active} [integral to membrane]
Where:
  Ephrin A5/EPHA3/Crk {active} = complex of 2 EPHA3 {O4'-phospho-L-tyrosine at 596, O4'-phospho-L-tyrosine at 602, O4'-phospho-L-tyrosine at 779}, 2 Ephrin A5 (EFNA5), Crk
Evidence (PubMed): 11870224, 14660665
Leads to: step 4

Step 4
RhoA/GDP {inactive} [plasma membrane] + GTP => GDP + RhoA/GTP {active} [plasma membrane]
Catalyst: Ephrin A5/EPHA3/Crk {active} [integral to membrane]
Where:
  RhoA/GDP {inactive} = complex of GDP, RHOA
  RhoA/GTP {active} = complex of GTP, RHOA
Evidence (PubMed): 11870224

Step 5: Complex assembly
Ephrin A1 (EFNA1) + EPHA4 => Ephrin A1/EPHA4
Takes place in: integral to membrane
Positive regulators: the process cell-cell signaling
Where:
  Ephrin A1/EPHA4 = complex of Ephrin A1 (EFNA1), EPHA4
Evidence (PubMed): 8755474
Leads to: step 6

Step 6: Complex assembly
2 Ephrin A1/EPHA4 => Ephrin A1/EPHA4 {active}
Takes place in: integral to membrane
Where:
  Ephrin A1/EPHA4 {active} = complex of 2 Ephrin A1 (EFNA1), 2 EPHA4 {O4'-phospho-L-tyrosine at 596, O4'-phospho-L-tyrosine at 602}
Evidence (PubMed): 9886291
Leads to: step 7, step 8

Step 7: Complex assembly
Ephrin A1/EPHA4 {active} [integral to membrane] + VAV2-VAV3 => Ephrin A1/EPHA4/VAV2-VAV3 {active} [integral to membrane]
Where:
  VAV2-VAV3 = any of VAV2, Vav3
  Ephrin A1/EPHA4/VAV2-VAV3 {active} = complex of 2 Ephrin A1 (EFNA1), VAV2-VAV3, 2 EPHA4 {O4'-phospho-L-tyrosine at 596, O4'-phospho-L-tyrosine at 602}
Evidence (PubMed): 15848800
Leads to: axon guidance

Step 8: Complex assembly
Ephrin A1/EPHA4 {active} [integral to membrane] + VSM-RhoGEF (ARHGEF15) => Ephrin A1/EPHA4/VSM-RhoGEF {active} [integral to membrane]
Where:
  Ephrin A1/EPHA4/VSM-RhoGEF {active} = complex of 2 Ephrin A1 (EFNA1), VSM-RhoGEF (ARHGEF15), 2 EPHA4 {O4'-phospho-L-tyrosine at 596, O4'-phospho-L-tyrosine at 602}
Evidence (PubMed): 12775584
Leads to: step 9

Step 9
RhoA/GDP {inactive} [plasma membrane] + GTP => GDP + RhoA/GTP {active} [plasma membrane]
Catalyst: Ephrin A1/EPHA4/VSM-RhoGEF {active} [integral to membrane]
Evidence (PubMed): 12775584

Step 10: Complex assembly
2 EPHA3-4-5-6-7 + 2 Ephrin A5 (EFNA5) [integral to membrane] => Ephrin A5/EPHA3-4-5-6-7 {active}
Positive regulators: the process cell-cell signaling
Where:
  EPHA3-4-5-6-7 = any of EPHA7, EPHA6, EPHA5, EPHA3, EPHA4
  Ephrin A5/EPHA3-4-5-6-7 {active} = complex of 2 EPHA3-4-5-6-7, 2 Ephrin A5 (EFNA5)
Evidence (PubMed): 8755474
Leads to: step 11, step 13, step 12

Step 11: Complex assembly
Ephrin A5/EPHA3-4-5-6-7 {active} + Src family kinases => Ephrin A5/EPHA3-4-5-6-7/Src Family Kinases {active}
Where:
  Src family kinases = any of Fgr, Lyn, Lck, Yes (YES1), Blk, Hck, Src, Fyn
  Ephrin A5/EPHA3-4-5-6-7/Src Family Kinases {active} = complex of 2 EPHA3-4-5-6-7, 2 Ephrin A5 (EFNA5), Src Family Kinases-active (LCK) {active}
  Src Family Kinases-active (LCK) {active} = any of Fgr {active, O4'-phospho-L-tyrosine at 412}, Lyn {active, O4'-phospho-L-tyrosine at 396}, Lck {active, O4'-phospho-L-tyrosine at 393}, Yes (YES1) {active, O4'-phospho-L-tyrosine at 425}, Blk {active, O4'-phospho-L-tyrosine at 388}, Hck {active, O4'-phospho-L-tyrosine at 410}, Src {active, O4'-phospho-L-tyrosine at 419}, Fyn {active, O4'-phospho-L-tyrosine at 420}
Evidence (PubMed): 15254079
Leads to: axon guidance

Step 12
CDK5 => CDK5 {O4'-phospho-L-tyrosine at 15}
Catalyst: Ephrin A5/EPHA3-4-5-6-7 {active}
Evidence (PubMed): 14664814
Leads to: axon guidance

Step 13
RhoA/GDP {inactive} [plasma membrane] + GTP => GDP + RhoA/GTP {active} [plasma membrane]
Catalyst: Ephrin A5/EPHA3-4-5-6-7 {active}
Evidence (PubMed): 10769020

Step 14: Complex assembly
2 EPHA1-4 + 2 Ephrin A1 (EFNA1) => Ephrin A1/EPHA1-4 {active}
Takes place in: integral to membrane
Positive regulators: the process cell-cell signaling
Where:
  EPHA1-4 = any of EPHA2, EPHA1, EPHA3, EPHA4
  Ephrin A1/EPHA1-4 {active} = complex of 2 Ephrin A1 (EFNA1), 2 EPHA1-4
Evidence (PubMed): 8755474
Leads to: step 15, step 17

Step 15: Complex assembly
Ephrin A1/EPHA1-4 {active} [integral to membrane] + Ephexin (NGEF) => Ephrin A1/EPHA1-4/Ephexin {active} [integral to membrane]
Catalyst: Src Family Kinases-active (LCK) {active}
Where:
  Ephrin A1/EPHA1-4/Ephexin {active} = complex of 2 EPHA1-4, 2 Ephrin A1 (EFNA1), Ephexin (NGEF) {O4'-phospho-L-tyrosine at 179}
Evidence (PubMed): 15848799, 11336673
Leads to: step 16

Step 16
RhoA/GDP {inactive} [plasma membrane] + GTP => GDP + RhoA/GTP {active} [plasma membrane]
Catalyst: Ephrin A1/EPHA1-4/Ephexin {active} [integral to membrane]
Evidence (PubMed): 11336673

Step 17
Cbl => Cbl {O4'-phospho-L-tyrosine}
Catalyst: Src Family Kinases-active (LCK) {active} | Ephrin A1/EPHA1-4 {active} [integral to membrane]
Evidence (PubMed): 12794130, 12496371
Leads to: step 18, proteasomal ubiquitin-dependent protein catabolic process

Step 18: Complex assembly
CRK family + Cbl {O4'-phospho-L-tyrosine} => CBL/CRK family
Where:
  CRK family = any of CRKL, Crk
  CBL/CRK family = complex of CRK family, Cbl {O4'-phospho-L-tyrosine}
Evidence (PubMed): 12794130

Step 19: Complex assembly
2 Ephrin A3-5 + 2 EPHA4 [integral to membrane] => Ephrin A3-5/EPHA4 {active}
Positive regulators: the process cell-cell signaling
Where:
  Ephrin A3-5 = any of Eprhin A5 (EFNA5), Ephrin A3 (EFNA3)
  Ephrin A3-5/EPHA4 {active} = complex of 2 Ephrin A3-5, 2 EPHA4 {O4'-phospho-L-tyrosine at 596, O4'-phospho-L-tyrosine at 602}
Evidence (PubMed): 8755474
Leads to: step 20

Step 20
PLCgamma1 (PLCG1) => PLCgamma1 (PLCG1) {active, O4'-phospho-L-tyrosine at 783} [dendritic spine]
Catalyst: Ephrin A3-5/EPHA4 {active}
Evidence (PubMed): 17494698
Leads to: neuron projection morphogenesis

Step 21: Complex assembly
EPHA8 + Ephrin A5 (EFNA5) => Ephrin A5/EPHA8
Takes place in: integral to membrane
Positive regulators: the process cell-cell signaling
Where:
  Ephrin A5/EPHA8 = complex of EPHA8, Ephrin A5 (EFNA5)
Evidence (PubMed): 11416136
Leads to: step 22

Step 22
PI3K Class IB family => PI3K Class IB family {active}
Catalyst: Ephrin A5/EPHA8 [integral to membrane]
Where:
  PI3K Class IB family = any of PI3K-gamma/p101, PI3K-gamma/p84
  PI3K-gamma/p84 = complex of PI3Kgamma (PIK3CG), p84 (PIK3R6)
  PI3K Class IB family {active} = any of PI3K-gamma/p101, PI3K-gamma/p84
Evidence (PubMed): 12681484, 11416136
Leads to: cell migration, beta-integrin mediated adhesion

Step 23
ROCK (ROCK1) => ROCK (ROCK1) {active}
Catalyst: RhoA/GTP {active} [plasma membrane]
Evidence (PubMed): 10769020, 12356866, 15848799, 11336673
Leads to: axon guidance, cell migration

Step 24: Complex assembly
2 Ephrin A2 (EFNA2) + 2 EPHA3-4-5-6-7 => Ephrin A2/EPHA3-4-5-6-7
Positive regulators: the process cell-cell signaling
Where:
  Ephrin A2/EPHA3-4-5-6-7 = complex of 2 EPHA3-4-5-6-7, 2 Ephrin A2 (EFNA2)
Evidence (PubMed): 8755474
Leads to: step 25, actin filament depolymerization

Step 25
RhoA/GDP {inactive} [plasma membrane] + GTP => GDP + RhoA/GTP {active} [plasma membrane]
Catalyst: Ephrin A2/EPHA3-4-5-6-7
Evidence (PubMed): 12356866

Step 26: Complex assembly
EPHA3 + Ephrin A5 (EFNA5) => Ephrin A5/EPHA3 {inactive}
Takes place in: integral to membrane
Where:
  Ephrin A5/EPHA3 {inactive} = complex of EPHA3 {inactive}, Ephrin A5 (EFNA5)
Evidence (PubMed): 16491080

Participating genes (33): ARHGEF15, BLK, CBL, CDK5, CRK, CRKL, EFNA1, EFNA2, EFNA3, EFNA5, EPHA1, EPHA2, EPHA3, EPHA4, EPHA5, EPHA6, EPHA7, EPHA8, FGR, FYN, HCK, LCK, LYN, NGEF, PIK3CG, PIK3R6, PLCG1, RHOA, ROCK1, SRC, VAV2, VAV3, YES1